2-methoxy-N-(3-methyl-2-oxo-1,2,3,4-tetrahydroquinazolin-6-yl)benzenesulfonamide
Homo sapiens, Comparative Toxicogenomics Database, MeSH C577942

2-methoxy-N-(3-methyl-2-oxo-1,2,3,4-tetrahydroquinazolin-6-yl)benzenesulfonamide results in decreased expression of mRNA:
- ACTA2, CO4A1, COL1A1, COL1A2, COL5A1, FBN1, FN1, ICAM1, ICAM2, ITGA1, ITGA4, ITGA5, ITGB1, ITGB5, LOX, LOXL1, LOXL2, MAP3K1, MYD88, PDGFA, PDGFB, PDGFC, PDGFRB, PLAT, PLAU, THBS1, THBS2, TIMP1 (PMID 26644586)

Interactions in context:
- 2-methoxy-N-(3-methyl-2-oxo-1,2,3,4-tetrahydroquinazolin-6-yl)benzenesulfonamide inhibits the reaction [TGFB1 protein results in increased expression of ACTA2 mRNA] (PMID 26644586)
- 2-methoxy-N-(3-methyl-2-oxo-1,2,3,4-tetrahydroquinazolin-6-yl)benzenesulfonamide inhibits the reaction [TGFB1 protein results in increased expression of COL1A1 mRNA] (PMID 26644586)
- 2-methoxy-N-(3-methyl-2-oxo-1,2,3,4-tetrahydroquinazolin-6-yl)benzenesulfonamide inhibits the reaction [TGFB1 protein results in increased expression of COL1A2 mRNA] (PMID 26644586)
- 2-methoxy-N-(3-methyl-2-oxo-1,2,3,4-tetrahydroquinazolin-6-yl)benzenesulfonamide inhibits the reaction [TGFB1 protein results in increased expression of COL5A1 mRNA] (PMID 26644586)
- 2-methoxy-N-(3-methyl-2-oxo-1,2,3,4-tetrahydroquinazolin-6-yl)benzenesulfonamide inhibits the reaction [Hydrogen Peroxide promotes the reaction [IL1B protein results in increased expression of CXCL8 mRNA]] (PMID 24759736)
- 2-methoxy-N-(3-methyl-2-oxo-1,2,3,4-tetrahydroquinazolin-6-yl)benzenesulfonamide inhibits the reaction [Hydrogen Peroxide promotes the reaction [IL1B protein results in increased expression of CXCL8 protein]] (PMID 24759736)
- 2-methoxy-N-(3-methyl-2-oxo-1,2,3,4-tetrahydroquinazolin-6-yl)benzenesulfonamide inhibits the reaction [TGFB1 protein results in increased expression of FN1 mRNA] (PMID 26644586)
- 2-methoxy-N-(3-methyl-2-oxo-1,2,3,4-tetrahydroquinazolin-6-yl)benzenesulfonamide inhibits the reaction [TGFB1 protein results in increased expression of ICAM1 mRNA] (PMID 26644586)
- 2-methoxy-N-(3-methyl-2-oxo-1,2,3,4-tetrahydroquinazolin-6-yl)benzenesulfonamide inhibits the reaction [Hydrogen Peroxide promotes the reaction [IL1B protein results in increased expression of IL6 mRNA]] (PMID 24759736)
- 2-methoxy-N-(3-methyl-2-oxo-1,2,3,4-tetrahydroquinazolin-6-yl)benzenesulfonamide inhibits the reaction [Hydrogen Peroxide promotes the reaction [IL1B protein results in increased expression of IL6 protein]] (PMID 24759736)
- 2-methoxy-N-(3-methyl-2-oxo-1,2,3,4-tetrahydroquinazolin-6-yl)benzenesulfonamide inhibits the reaction [TGFB1 protein results in increased expression of ITGA1 mRNA] (PMID 26644586)
- 2-methoxy-N-(3-methyl-2-oxo-1,2,3,4-tetrahydroquinazolin-6-yl)benzenesulfonamide inhibits the reaction [TGFB1 protein results in increased expression of ITGA4 mRNA] (PMID 26644586)
- 2-methoxy-N-(3-methyl-2-oxo-1,2,3,4-tetrahydroquinazolin-6-yl)benzenesulfonamide inhibits the reaction [TGFB1 protein results in increased expression of ITGA5 mRNA] (PMID 26644586)
- 2-methoxy-N-(3-methyl-2-oxo-1,2,3,4-tetrahydroquinazolin-6-yl)benzenesulfonamide inhibits the reaction [TGFB1 protein results in increased expression of ITGB5 mRNA] (PMID 26644586)
- 2-methoxy-N-(3-methyl-2-oxo-1,2,3,4-tetrahydroquinazolin-6-yl)benzenesulfonamide inhibits the reaction [TGFB1 protein results in increased expression of LOX mRNA] (PMID 26644586)
- 2-methoxy-N-(3-methyl-2-oxo-1,2,3,4-tetrahydroquinazolin-6-yl)benzenesulfonamide inhibits the reaction [TGFB1 protein results in increased expression of LOXL2 mRNA] (PMID 26644586)
- 2-methoxy-N-(3-methyl-2-oxo-1,2,3,4-tetrahydroquinazolin-6-yl)benzenesulfonamide inhibits the reaction [TGFB1 protein results in increased expression of MYD88 mRNA] (PMID 26644586)
- 2-methoxy-N-(3-methyl-2-oxo-1,2,3,4-tetrahydroquinazolin-6-yl)benzenesulfonamide inhibits the reaction [TGFB1 protein results in increased expression of PDGFB mRNA] (PMID 26644586)
- 2-methoxy-N-(3-methyl-2-oxo-1,2,3,4-tetrahydroquinazolin-6-yl)benzenesulfonamide inhibits the reaction [TGFB1 protein results in increased expression of PDGFRB mRNA] (PMID 26644586)
- 2-methoxy-N-(3-methyl-2-oxo-1,2,3,4-tetrahydroquinazolin-6-yl)benzenesulfonamide inhibits the reaction [TGFB1 protein results in increased expression of PLAU mRNA] (PMID 26644586)
- 2-methoxy-N-(3-methyl-2-oxo-1,2,3,4-tetrahydroquinazolin-6-yl)benzenesulfonamide inhibits the reaction [TGFB1 protein results in increased expression of THBS1 mRNA] (PMID 26644586)
- 2-methoxy-N-(3-methyl-2-oxo-1,2,3,4-tetrahydroquinazolin-6-yl)benzenesulfonamide inhibits the reaction [TGFB1 protein results in increased expression of THBS2 mRNA] (PMID 26644586)
